Operon: ybjG
Organism: Escherichia coli K-12 MG1655
Source: RegulonDB 14.5
Location: 882792-883388, reverse strand
Promoter sequences: the transcription start is the capital letter

Genes in order:
1. ybjG (b0841): undecaprenyl pyrophosphate phosphatase

Transcription units:
- ybjG, from promoter ybjGp, start -120 from ybjG, sequence ttacgagtatagctacgctttctttaagttttatttaacctatgcccgttacaatcacccAccgtaaacaggccgcttgag; activated by PhoP-phosphorylated. Unrated evidence, PMID 32385082.
